Organism: Rattus norvegicus
Source: CORUM 5.0

Subunits:
- Selenof
- Uggt1

Complex: SEP15-UGGT1 complex